FLT3 (Homo sapiens): relations recorded in Comparative Toxicogenomics Database
This database curates links between chemicals and genes. Its gene-to-gene pairs are inferred by rule, often only because both genes are linked to the same chemical, so the cited papers may not show a direct effect.

FLT3 changes the state of MAPK1; MAPK3.
FLT3 controls expression of BIRC5 [PMID 16473406].
FLT3 has its state changed by ABCC1 [PMID 12018890, 23052202, 32284743]; AQP9 [PMID 15336539, 16968895, 19100828, 23563754, 25953102, 32284743]; ATG5 [PMID 32284743]; ATG7 [PMID 32284743]; CSF3 [PMID 22940758, 32284743]; SLC2A1 [PMID 17064664, 32284743].
FLT3 is affected by 2-naphthylamine [PMID 18247414]; Arsenic Trioxide [PMID 17121903, 32284743]; Calcimycin [PMID 21331654]; Dasatinib [PMID 20145167]; Fulvic acid [PMID 21331654]; Nicotine [PMID 18247414]; SU5614 [PMID 16038735]; aflatoxin B1 [PMID 30157460]; all-trans-retinoic acid [PMID 33167477]; benzo[a]pyrene [PMID 18247414, 27901495, 30157460]; benzo[e]pyrene [PMID 30157460]; bisphenol A [PMID 31715268]; bisphenol F [PMID 31601247]; celastrol [PMID 17010675]; cisplatin [PMID 27594783]; cycloheximide [PMID 32284743]; dexamethasone [PMID 34742744]; ethylparaben [PMID 37690743]; fonofos [PMID 22847954]; fulvestrant [PMID 31601247]; gedunin [PMID 17010675]; methapyrilene [PMID 30157460]; midostaurin [PMID 21980431]; palbociclib [PMID 27099147]; parathion [PMID 22847954].
FLT3 is affected by parthenolide [PMID 21928377]; pexidartinib [PMID 36368339]; phorbol 13-acetate 12-myristate [PMID 21331654]; ponatinib [PMID 19878872, 21482694, 21561767, 22409268, 25053825]; quizartinib [PMID 34665271]; romidepsin [PMID 34665271]; sodium arsenite [PMID 17879257, 20043101]; sorafenib [PMID 17205056, 17229632, 20616376, 21482694, 22409268]; sunitinib [PMID 21482694]; tanespimycin [PMID 17010675]; terbufos [PMID 22847954]; triclosan [PMID 30510588]; venetoclax [PMID 37754227].
FLT3 is in a complex with SQSTM1.